glycoursodeoxycholic acid
Rattus norvegicus, Comparative Toxicogenomics Database, MeSH C024033

Interactions in context:
- glycoursodeoxycholic acid inhibits the reaction [TP53 protein results in increased expression of BAX mRNA] (PMID 17881359)

Effects on cell and tissue processes:
- glycoursodeoxycholic acid inhibits the reaction [[TP53 protein results in increased apoptotic process] which results in increased expression of BAX mRNA], in Hepatocytes, Cells, Cultured (PMID 17881359)
- [acetosulfame affects bile acid metabolic process] which results in decreased abundance of glycoursodeoxycholic acid, in Plasma (PMID 35588986)
- [Isoniazid results in increased bile acid metabolic process] which affects the abundance of glycoursodeoxycholic acid, in Liver (PMID 32673658)
